Htr1e (MGI:MGI:96279)
GO-CAM causal activity model. Organism: Mus musculus.

Annotated activities:
- Htr1e has G protein-coupled receptor activity [PMID 14712229]
- Htr1e has G protein-coupled serotonin receptor activity [PMID 1608964]
- Htr1e acts causally upstream of or within G protein-coupled receptor signaling pathway [PMID 14712229]
- Htr1e acts causally upstream of or within adenylate cyclase-inhibiting serotonin receptor signaling pathway [PMID 1328180]
- Htr1e has serotonin binding [PMID 1328180]
Other statements:
- Htr1e (located in membrane) [PMID 1328180]